# GPLD1
Organism: Homo sapiens
Identifier: P80108
Protein name: Phosphatidylinositol-glycan-specific phospholipase D

Regulation collected from pathway and interaction resources:
Signalling regulators without a cited paper, each activates GPLD1: ARF1 [Wang]

Intercellular roles and location: ecm, extracellular, intracellular, secreted